NihR regulon
Lactobacillus fermentum IFO 3956, RegPrecise 3

Biological process: Nickel homeostasis
Regulator family: CRP
Regulator locus tag: LAF_1734
Regulog: NihR - Lactobacillaceae
Regulator type: Transcription factor
Regulation mode: activator
Size: 7 genes in 2 operons
Method: comparative genomics reconstruction; positions are relative to the first gene's start codon

Regulated operons:
Operon PF09861-PF00731-PF01969-LSA0788-LSA0790-nixA
  Site: TTTTCCTTATGTAACA at -127 (score 4.4)
  PF09861 (LAF_1733): Conserved hypothetical protein, PF09861 family
  PF00731 (LAF_1732): Predicted enzyme, PF00731 family
  PF01969 (LAF_1731): Conserved hypothetical protein, PF01969 family
  LSA0788 (LAF_1730): Predicted glycerol uptake facilitator protein
  LSA0790 (LAF_1729): ATP-utilizing enzyme of the PP-loop superfamily
  nixA (LAF_1728): High-affinity nickel permease
Operon nihR
  Site: TGTTACATAAGGAAAA at -129 (score 4.4)
  nihR (LAF_1734): Predicted transcriptional regulator for nickel homeostasis, Crp family
